A biochemical reaction

## Equation
Fumitremorgin B + 2-Oxoglutarate + 2 Oxygen + Reduced acceptor <=> Verruculogen + Succinate + CO2 + H2O + Acceptor

## Compounds
- H2O (C00001, H2O)
- Oxygen (C00007, O2)
- CO2 (C00011, CO2)
- 2-Oxoglutarate (C00026, C5H6O5)
- Acceptor (C00028)
- Reduced acceptor (C00030)
- Succinate (C00042, C4H6O4)
- Verruculogen (C20045, C27H33N3O7)
- Fumitremorgin B (C20630, C27H33N3O5)

## Substrate-product pairs
- Verruculogen / Fumitremorgin B (RC03169)

## Pathways
- Staurosporine biosynthesis (map00404)
- Metabolic pathways (map01100)
- Biosynthesis of secondary metabolites (map01110)

## Modules
- Fumitremorgin alkaloid biosynthesis, tryptophan + proline => fumitremorgin C/A (M00786)

Name of this reaction: fumitremorgin B,2-oxoglutarate:oxygen oxidoreductase (verruculogen-forming)
KEGG reaction R10445

## Enzymes
- verruculogen synthase (EC 1.14.11.38)

## Orthologs
- verruculogen synthase (FTMF, K17825)

## Cross-references
- RHEA: 35978
